Relations of Homo sapiens MRPL16 in Comparative Toxicogenomics Database, through Pathway Commons
This database curates links between chemicals and genes. Its gene-to-gene pairs are inferred by rule, often only because both genes are linked to the same chemical, so the cited papers may not show a direct effect.

MRPL16 has its state changed by AQP7 [PMID 11972053, 32406909]; AQP9 [PMID 11972053, 19341753, 32406909]; AS3MT [PMID 28537708, 32406909]; CTSL [PMID 23968587, 32406909]; GSTO1 [PMID 16930657, 32406909]; PNP [PMID 12928150, 19248796, 32406909]; SLCO1B1 [PMID 16479312, 32406909].
MRPL16 is affected by (+)-catechin [PMID 24763279]; (-)-epigallocatechin 3-gallate [PMID 22079256]; Arsenic [PMID 25304211]; Bisphenol B [PMID 34186270]; Copper [PMID 20971185]; N(alpha)-methyl-L-tryptophan [PMID 31054353]; Resveratrol [PMID 23557933]; aristolochic acid A [PMID 33212167]; arsenite(3-) [PMID 32406909]; benzo[a]pyrene [PMID 27901495]; benzo[a]pyrene diol epoxide I [PMID 19150397, 20382639]; carbamazepine [PMID 25979313]; copper(II) sulfate [PMID 19549813]; cyclosporin A [PMID 20106945, 25562108]; lipopolysaccharide [PMID 31059760]; paracetamol [PMID 21420995, 25704631, 29067470, 31059760]; piroxicam [PMID 21858171]; potassium chromate [PMID 22079256]; ribonucleotide; sodium arsenite [PMID 29361514, 34032870]; valproic acid [PMID 24935251].
MRPL16 is in a complex with G3BP1.